Ortholog: putative N6-adenine-specific DNA methylase
KEGG ortholog K07444
Symbol: ypsC
EC: 2.1.1.-

[Functional classification]
* KEGG Orthology (KO) > Not Included in Pathway or Brite > Unclassified: metabolism > Enzymes with EC numbers

[Genes in model organisms]
* Bacillus subtilis subsp. subtilis 168: ypsC

[Cross-references]
* COG: COG0116

[References]
* Reich C et al. The RNA component of the Bacillus subtilis RNase P. Sequence, activity, and partial secondary structure. J Biol Chem 261:7888-93 (1986) PMID:2423526
* Delumeau O et al. The dynamic protein partnership of RNA polymerase in Bacillus subtilis. Proteomics 11:2992-3001 (2011) doi:10.1002/pmic.201000790
